Organism: Escherichia coli K-12 MG1655
Source: RegulonDB 14.5
Location: 1095544-1096829, forward strand
Promoter sequences: the transcription start is the capital letter

Genes in order:
1. ymdE (b1028): putative uncharacterized protein YmdE
2. ycdU (b1029): uncharacterized protein YcdU

Transcription units:
- ymdE, ycdU. Weak evidence.

Operon: ymdE-ycdU
